Automatic matches of the figure's words to Homo sapiens gene names (unchecked): LTB, CD40, TNF, RELB

Caption: Activation of NF-κB signaling through canonical and alternative pathways. Different cytokines and pathogen associated molecules (PAMs) interact with their specific receptors (cytokine receptors:TNF receptor, IL1 receptor; PAMs recognize TLRs present on outer cell membrane (TLR1,-2,-4,-5,-6, and -10) or on the endosomal membrane (TLR3, -7, -8 and -9) in the initial stage of NF- κB activation pathway. The activated receptor recruit the adapter components (not shown) such as Myd88 and TRIF (TIR domain-containing adaptor inducing IFN- γ, except TLR3 which utilizes TRIF without Myd88 (Myeloid differentiation primary response protein 88) to transmit the signal through activation of several mediators components including IRAK4 (IL1 receptor associated kinase 4), TRAF6 (TNF receptor associated factor 6), to activate IKKK i.e., MEKK1 (mitogen activated protein (MAP) kinase/extracellular signa l regulated kinase (ERK) kinase kinase 1), MEKK3 and TAK1 (transforming growth factor β activated kinase) to act to phosphorylate IKK complex. The activated IKK modifies the inhibitor I κB for its proteasomal degradation. NF- κB is released free to enter into the nucleus for transcriptional activation of the target genes. The canonical pathway is active in innate immunity, inflammation and cell survival; the alternative pathway mediates the humoral immunity.
Paper: Chronic inflammation and cancer: potential chemoprevention through nuclear factor kappa B and p53 mutual antagonism. Srabani Pal, et al. J Inflamm (Lond). 2014;11:23-23. PMC4142057, F1
Pathway figure: Activation of NFKB signaling through canonical and alternative pathways
